tetrabutyltin
Rattus norvegicus, Comparative Toxicogenomics Database, MeSH C102881

Tetrabutyltin results in decreased expression of mRNA:
- Cyp17a1, Insl3, Lhcgr, Scarb1, Star (PMID 29627429)

Tetrabutyltin results in decreased expression of protein:
- Cyp17a1, Insl3, Lhcgr, Scarb1 (PMID 29627429)

Effects on cell and tissue processes:
- tetrabutyltin results in increased cell aggregation, in Fetus, Testis, Leydig Cells (PMID 29627429)
- tetrabutyltin affects regulation of cell size, in Fetus, Testis, Leydig Cells (PMID 29627429)
- tetrabutyltin affects regulation of nucleus size, in Fetus, Testis, Leydig Cells (PMID 29627429)
- tetrabutyltin results in decreased testosterone biosynthetic process, in Fetus, Testis (PMID 29627429)
